β-ketoadipyl-CoA thiolase (Beta-ketoadipyl-CoA thiolase, paaJ, UniProt P0C7L2)

Organism: Escherichia coli K-12
EC: 2.3.1.174; 2.3.1.223

Reactions catalysed:
3-Oxo-5,6-dehydrosuberyl-CoA + Coenzyme A => Acetyl-CoA + 2,3-didehydroadipyl-CoA
3-Oxoadipyl-CoA + Coenzyme A => Acetyl-CoA + Succinyl-CoA

Function:
Involved in transferase activity, transferring acyl groups other than amino-acyl groups. Catalyzes thiolytic cleavage of beta-ketoadipyl-CoA to succinyl-CoA and acetyl-CoA.